Organism: Homo sapiens

Regulation collected from pathway and interaction resources:
- AR (Androgen receptor) regulates transcription of [this gene product] [HTRIdb; PMID 20610535]

Intercellular roles and location: intracellular, intracellular intercellular related, transmembrane, transmembrane predicted

Target: FRMD3
Identifier: A2A2Y4
Protein name: FERM domain-containing protein 3